MNXR202537: reaction in the MetaNetX namespace

Reaction: NADH + H(+) + benzaldehyde + NH4(+) = benzylamine + NAD(+) + H2O
Mass and charge balanced.

The same reaction in each source database:
- Rhea 76863: benzylamine + NAD(+) + H2O = benzaldehyde + NH4(+) + NADH + H(+)
